Category: Vascular cells
Organism: Homo sapiens
Source: UniProt tissue, tissue

Members (3):
- HIF3A, TMEM184A, ZNF354C